Organism: Mus musculus

Receptors in cell-cell communication lists:
- Acvr1b (Activin receptor type-1B): listed by CellTalkDB, ConnectomeDB2025, OmniPath ligrecextra, Yuzwa 2016; stimulation; PMID 17936261
- Acvr1c (Activin receptor type-1C): listed by CellTalkDB, ConnectomeDB2025, OmniPath ligrecextra; stimulation; PMID 18480259
- Acvr2a (Activin receptor type-2A): listed by CellTalkDB, ConnectomeDB2025, OmniPath ligrecextra; stimulation; PMID 17936261
- Acvr2b (Activin receptor type-2B): listed by CellTalkDB, ConnectomeDB2025, OmniPath ligrecextra; stimulation; PMID 17936261
- Acvr1b+Acvr2a+Cfc1: listed by CellChatDB v2, LIANA mouse consensus; NODAL signalling; secreted signaling; KEGG: mmu04350; PMID 17287255
- Acvr1b+Acvr2b+Cfc1: listed by CellChatDB v2, LIANA mouse consensus; NODAL signalling; secreted signaling; KEGG: mmu04350; PMID 17287255
- Acvr1c+Acvr2a+Cfc1: listed by CellChatDB v2, LIANA mouse consensus; NODAL signalling; secreted signaling; KEGG: mmu04350; PMID 17287255
- Tgfbr1 (TGF-beta receptor type-1): listed by CellTalkDB, OmniPath ligrecextra; stimulation; PMID 16368929
- Acvr1b+Acvr2a: listed by LIANA mouse consensus
- Acvr1b+Acvr2b: listed by LIANA mouse consensus
- Acvr1c+Acvr2a: listed by LIANA mouse consensus
- Acvr1c+Acvr2b: listed by LIANA mouse consensus
- Acvr1c+Acvr2b+Cfc1: listed by CellChatDB v2; NODAL signalling; secreted signaling; KEGG: mmu04350; PMID 17287255
- Bmpr1a (Bone morphogenetic protein receptor type-1A): listed by OmniPath ligrecextra; stimulation
- Bmpr1b (Bone morphogenetic protein receptor type-1B): listed by OmniPath ligrecextra; stimulation
- Bmpr2 (Bone morphogenetic protein receptor type-2): listed by OmniPath ligrecextra; stimulation
- Tsku (Tsukushi): listed by NicheNet v1; predicted

Ligand: Gdf3
Protein name: Growth/differentiation factor 3